Organism: Idiomarina loihiensis (strain ATCC BAA-735 / DSM 15497 / L2-TR)

Sub-pathway: L-arginine from L-ornithine and carbamoyl phosphate
Step 2 of 3: Argininosuccinate synthase, gene argG (IL0615), UniProt Q5QWZ9, EC 6.3.4.5
  L-citrulline + L-aspartate + ATP = 2-(N(omega)-L-arginino)succinate + AMP + diphosphate + H(+) [RHEA:10932]
  Location: Cytoplasm
  Evidence for the pathway: by sequence model

Sub-pathway: N(2)-acetyl-L-ornithine from L-glutamate
Step 3 of 4: N-acetyl-gamma-glutamyl-phosphate reductase, gene argC (IL0612), UniProt Q5QX02, EC 1.2.1.38
  N-acetyl-L-glutamate 5-semialdehyde + phosphate + NADP(+) = N-acetyl-L-glutamyl 5-phosphate + NADPH + H(+) [RHEA:21588]
  Location: Cytoplasm
  Function: Catalyzes the NADPH-dependent reduction of N-acetyl-5-glutamyl phosphate to yield N-acetyl-L-glutamate 5-semialdehyde.
  Evidence for the pathway: by sequence model

Pathway: L-arginine biosynthesis (amino-acid biosynthesis) in Idiomarina loihiensis (strain ATCC BAA-735 / DSM 15497 / L2-TR).
